Pathway: dUMP biosynthesis
Organism: Nitrosococcus oceani (strain ATCC 19707 / BCRC 17464 / JCM 30415 / NCIMB 11848 / C-107)

Class: Pyrimidine metabolism

Sub-pathway: dUMP from dCTP (dUTP route)
Step 1 of 2: dCTP deaminase, gene dcd (Noc_1180), UniProt Q3JBW4, EC 3.5.4.13
  dCTP + H2O + H(+) = dUTP + NH4(+) [RHEA:22680]
  Evidence for the pathway: by sequence model
Step 2 of 2: Deoxyuridine 5'-triphosphate nucleotidohydrolase, gene dut (Noc_2993), UniProt Q3J6W1, EC 3.6.1.23
  dUTP + H2O = dUMP + diphosphate + H(+) [RHEA:10248]
  Cofactors: Mg(2+)
  Evidence for the pathway: by sequence model
